Pathway: coenzyme A biosynthesis
Organism: Neisseria meningitidis serogroup C (strain 053442)

Class: Cofactor biosynthesis

Sub-pathway: CoA from (R)-pantothenate
Step 4 of 5: Phosphopantetheine adenylyltransferase, gene coaD (NMCC_0180), UniProt A9M0K2, EC 2.7.7.3
  (R)-4'-phosphopantetheine + ATP + H(+) = 3'-dephospho-CoA + diphosphate [RHEA:19801]
  Cofactors: Mg(2+)
  Location: Cytoplasm
  Function: Reversibly transfers an adenylyl group from ATP to 4'-phosphopantetheine, yielding dephospho-CoA (dPCoA) and pyrophosphate.
  Evidence for the pathway: by sequence model
